MNXR158758: Acyl Coenzyme A:Cholesterol O-Acyltransferase

Reaction: Cholesterol-Ester-13,16,19-Doco (MNXM1092241) + CoA (MNXM727276) = cholesterol (MNXM726122) + (13Z,16Z,19Z)-docosatrienoyl-CoA (MNXM744528)
Not balanced or not checked.
Compounds:
- Cholesterol-Ester-13,16,19-Doco (MNXM1092241; biggM:M01460)
- CoA (MNXM727276; chebi:57287), C21H32N7O16P3S, charge -4, SMILES CC(C)(COP(=O)([O-])OP(=O)([O-])OC[C@H]1O[C@@H](N2C=NC3=C2N=CN=C3N)[C@H](O)[C@@H]1OP(=O)([O-])[O-])[C@@H](O)C(=O)NCCC(=O)NCCS
- cholesterol (MNXM726122; chebi:16113), C27H46O, charge 0, SMILES CC(C)CCC[C@@H](C)[C@H]1CC[C@H]2[C@@H]3CC=C4C[C@@H](O)CC[C@]4(C)[C@H]3CC[C@]12C
- (13Z,16Z,19Z)-docosatrienoyl-CoA (MNXM744528; chebi:232574), C43H68N7O17P3S, charge -4, SMILES CC/C=C\C/C=C\C/C=C\CCCCCCCCCCCC(=O)SCCNC(=O)CCNC(=O)[C@H](O)C(C)(C)COP(=O)([O-])OP(=O)([O-])OC[C@H]1O[C@@H](N2C=NC3=C2N=CN=C3N)[C@H](O)[C@@H]1OP(=O)([O-])[O-]

The same reaction in each source database:
- BiGG HMR_3670 (Acyl Coenzyme A:Cholesterol O-Acyltransferase): Coenzyme A + Cholesterol-Ester-13,16,19-Doco = Chsterol c + 13Z,16Z,19Z-Docosatrienoyl Coenzyme A
